Pathway figure: Yeast mitogen-activated protein kinase signaling pathway, illustrating the signaling paths in responses to different signals
Paper: Covariate-Adjusted Precision Matrix Estimation with an Application in Genetical Genomics. T. Tony Cai, et al. Biometrika. ;100(1):139-156. PMC5351557, F2
Automatic matches of the figure's words to Homo sapiens gene names (unchecked): MAK, ST2, FAR1, GLO1

Caption: The yeast mitogen-activated protein kinase signaling pathway, illustrating the signaling paths in responses to different signals. Some genes appear in multiple paths. The figure is downloaded from http://www.wikipathways.org/index.php/Pathway:WP510
